CHMP5: innate immunity interactions
Curated in InnateDB. Organism: Homo sapiens.

ISG15 interacts with CHMP5 (physical association). affinity chromatography technology, PMID 20164219; affinity chromatography technology, PMID 16009940; unspecified method, epithelial cell, cervical cancer cell line, PMID 16009940